Pamidronate
Canis lupus familiaris, Comparative Toxicogenomics Database, MeSH D000077268

Effects on cell and tissue processes:
- Pamidronate results in increased cell death, in Bone and Bones, Cell Line, Tumor (PMID 15934617)
